beta-lactamase class D OXA-51
KEGG ortholog K18794
Symbol: blaOXA-51
EC: 3.5.2.6

Pathways:
* beta-Lactam resistance (map01501)

Modules:
* Carbapenem resistance (M00851)

Functional classification:
* KEGG Orthology (KO) > Brite Hierarchies > Protein families: signaling and cellular processes > Antimicrobial resistance genes
* Enzymes > 3. Hydrolases > 3.5  Acting on carbon-nitrogen bonds, other than peptide bonds > 3.5.2  In cyclic amides > 3.5.2.6  beta-lactamase
* Antimicrobial resistance genes > Gene variants > beta-Lactamase genes > Class D [MT]
* Antimicrobial resistance: KEGG signatures [br01600.html] > Signature KOs for antimicrobial resistance

Cross-references:
* COG: COG2602
* GO: 0008800 0008658

References:
* Brown S et al. Characterisation of OXA-51, a novel class D carbapenemase found in genetically unrelated clinical strains of Acinetobacter baumannii from Argentina. Clin Microbiol Infect 11:15-23 (2005) doi:10.1111/j.1469-0691.2004.01016.x
